Known signaling pathways involved in FGF21 expression from skeletal muscle
Skeletal Muscle and Bone – Emerging Targets of Fibroblast Growth Factor-21. Hui Sun, et al. Front Physiol. 2021;12:625287. PMC7982600, F1

Schematic representation of known signaling pathways involved in FGF21 expression from skeletal muscle. Under physiological conditions, the expression of FGF21 from skeletal muscle is responsive to insulin stimulation via PI3K-Akt1 signaling pathway (yellow). FGF21 expression from skeletal muscle in various mitochondrial deficiency animal models is mainly driven by the activation of integrative stress response (green). Specifically, mitochondrial deficiency causes ER stresses, which leads to the phosphorylation of eIF2a via activation of PERK arm. Phosphorylation of elf2a increases ATF4, which subsequently augments transcription of the FGF21 gene. AMPK-Akt1 signaling pathway drives the FGF21 expression from skeletal muscle when mitochondrial fat oxidation is inhibited (orange). The p38 MAPK/AFT2/MyoD signaling pathway is involved in FGF21 expression during myogenesis (blue). Increased FGF21 expression from 4E-BP1 activated skeletal muscle was discovered and the 4E-BP is one of the key downstream substrates of the mTORC1 complex (red). (Dotted line represents unknown mechanisms) ER: Endoplasmic reticulum; PI3K: Phosphoinositide 3-kinase; Akt: Protein kinase B; eIF: eukaryotic translation initiation factor; PERK: Protein kinase R (PKR)-like endoplasmic reticulum kinase; ATF: Activating transcription factor; AMPK: Adenosine monophosphate activated protein kinase; MAPK: Mitogen-activated protein kinases; MyoD: Myoblast determination protein 1; 4E-BP: eukaryotic translation initiation factor 4E-binding protein; mTORC: mammalian target of rapamycin; TSC: Tuberous sclerosis complex.

Automatic matches of the figure's words to Homo sapiens gene names (unchecked): TSC2, EIF2A, MYOD1, FGF21
